Possible Homo sapiens genes, matched automatically to the figure's text: GPI, WDTC1

Caption: Schematic representation of the carbon catabolic pathway, the bifid shunt, and the BCAA metabolism. Enzymes whose production was modified after adaptation or exposure to acid pH in B. longum are marked with a gray circle.
Paper: Low-pH Adaptation and the Acid Tolerance Response of Bifidobacterium longum Biotype longum . Borja Sánchez, et al. Appl Environ Microbiol. 2007 Oct;73(20):6450-6459. PMC2075061, FIG. 2
Pathway figure: Schematic representation of the carbon catabolic pathway, the bifid shunt, and the BCAA metabolism
